NAB1: innate immunity interactions
Curated in InnateDB. Organism: Homo sapiens.

EGR1 interacts with NAB1 (physical association; NAB1 dna). chromatin immunoprecipitation assay, monocyte, peripheral blood, PMID 19374776
NAB1 interacts with ELAVL1 (physical association; NAB1 rna). anti bait coimmunoprecipitation, epithelial cell, cervical cancer cell line, PMID 19322201